A KEGG ortholog group

## Pathways
- Exopolysaccharide biosynthesis (map00543)

## Functional classification
- Enzymes > 2. Transferases > 2.7  Transferring phosphorus-containing groups > 2.7.8  Transferases for other substituted phosphate groups > 2.7.8.31  this ortholog

This ortholog is undecaprenyl-phosphate glucose phosphotransferase.
KEGG ortholog K25887
Symbol: aceA
EC: 2.7.8.31

## Cross-references
- COG: COG2148
- GO: 0089702

## References
- Griffin AM et al. Identification, cloning and sequencing the aceA gene involved in acetan biosynthesis in Acetobacter xylinum. FEMS Microbiol Lett 137:115-21 (1996) PMID:8935665
